TPP regulon
Geobacillus kaustophilus HTA426, RegPrecise 3

Biological process: Thiamine biosynthesis
Effector: Thiamine pyrophosphate
Regulator family: RF00059
Regulog: TPP - Bacillales
Regulator type: RNA regulatory element
Size: 10 genes in 2 operons
Method: comparative genomics reconstruction; positions are relative to the first gene's start codon

Regulated operons:
- thiC. Element: TTATCTGCTAGGGGA... at -284 (score 85.8). Genes: thiC (GK0370): Thiamin biosynthesis protein ThiC.
- tenA-ykoE-ykoD-ykoC-tenI-thiO-thiS-thiG-thiF. Element: TCATCCACTAGGGGG... at -213 (score 90.7). Genes: tenA (GK0618): 4-amino-5-aminomethyl-2-methylpyrimidine hydrolase TenA; ykoE (GK0619): Substrate-specific component YkoE of thiamin-regulated ECF transporter for HydroxyMethylPyrimidine; ykoD (GK0620): Duplicated ATPase component YkoD of energizing module of thiamin-regulated ECF transporter for HydroxyMethylPyrimidine; ykoC (GK0621): Transmembrane component YkoC of energizing module of thiamin-regulated ECF transporter for HydroxyMethylPyrimidine; tenI (GK0622): Thiamin-phosphate pyrophosphorylase (EC 2.5.1.3); thiO (GK0623): Glycine oxidase ThiO (EC 1.4.3.19); thiS (GK0624): Sulfur carrier protein ThiS; thiG (GK0625): Thiazole synthase ThiG; thiF (GK0626): Sulfur carrier protein adenylyltransferase ThiF.
